Pathway figure: The pertinent features of the phosphocholine pathways
Paper: Inferring Gene Regulatory Networks from a Population of Yeast Segregants. Chen Chen, et al. Sci Rep. 2019;9:1197. PMC6361976, F2
Candidate Homo sapiens genes, from OCR of the figure and alias matching: PLD1, PC, CDS1, PSD2

Caption: The pertinent features of the phosphocholine pathways. The CDP-DAG phosphocholine pathway shows the involvement of genes implicated in the eQTL–based phosphocholine subnetwork (Blue font) - CHO1, OPI3 and ITR1 (transport of external inositol). PA inhibits the Opi1 repressor translocation to the nucleus. Low levels of PA result in translocation of Opi1 to the nucleus and the association and repression of the Ino2/Ino4 heterodimeric transcription factor. Low levels of inositol result in activation of transcription of several phosphocholine pathway genes and MHO1 and repression of OPT1.
